FPR2
Organism: Homo sapiens
Protein name: N-formyl peptide receptor 2

Receptors in cell-cell communication lists:
ANXA1 (Annexin A1): listed by Baccin 2019 (via LIANA), OmniPath ligrecextra; most lists have ligand and receptor the other way round